Guanine degradation in Schizosaccharomyces pombe (strain 972 / ATCC 24843) (Fission yeast)

Class: Purine metabolism

Sub-pathway: xanthine from guanine
Step 1 of 1: Probable guanine deaminase, gene SPCC1672.03c, UniProt O14057, EC 3.5.4.3
  guanine + H2O + H(+) = xanthine + NH4(+) [RHEA:14665]
  Cofactors: Zn(2+)
